GMP salvage 1 (Mouse)
GO-CAM causal activity model. Organism: Mus musculus.
Sourced from: R-HSA-73817 and R-HSA-74217
Gene products: Hprt1, Pnp

Activities:
1. guanosine phosphorylase activity, enabled by Pnp [direct assay: PMID 718989]
   input: guanosine [PMID 718989]
   part of: GMP salvage [PMID 718989]
   provides input for step 2 (Hprt1 guanine phosphoribosyltransferase activity) [direct assay, mutant phenotype, sequence orthology: PMID 10037486, PMID 4208686, PMID 718989]

2. guanine phosphoribosyltransferase activity, enabled by Hprt1 [mutant phenotype, sequence orthology: PMID 10037486, PMID 4208686, PMID 718989]
   part of: GMP salvage [PMID 10037486, PMID 4208686, PMID 718989]